EC 3.1.3.75: phosphoethanolamine/phosphocholine phosphatase (BRENDA) (part 1 of 2)
BRENDA pathways: degradation of aromatic, nitrogen containing compounds; serine metabolism
KEGG pathways: Aminobenzoate degradation; Biosynthesis of secondary metabolites; Glycerophospholipid metabolism; Glycine, serine and threonine metabolism; Methane metabolism; Microbial metabolism in diverse environments
MetaCyc pathways: L-serine biosynthesis I; choline biosynthesis I

Protein in Pseudomonas aeruginosa: gene PA5292 [Massimelli 2005]; PAO1 [Beassoni 2006]; studied in [Beassoni 2008]; pchP (Q9HTR2) [Beassoni 2010, Beassoni 2011]; pchP (Q9HTR2) (gene pchP, locus PA5292) [Domenech 2011]; pchP (Q9HTR2) (gene pchP) [Otero 2011]
Reaction and mechanism in Pseudomonas aeruginosa: phosphocholine + H2O = choline + phosphate (catalytic mechanism, overview) [Domenech 2011]; phosphoethanolamine + H2O = ethanolamine + phosphate (catalytic mechanism, overview) [Domenech 2011]
Natural substrates and products in Pseudomonas aeruginosa: O-phosphocholine + H2O -> choline + phosphate [Massimelli 2005]; O-phosphoethanolamine + H2O -> ethanolamine + phosphate [Massimelli 2005]; phosphocholine + H2O -> choline + phosphate [Beassoni 2011, Domenech 2011, Otero 2011]; phosphoethanolamine + H2O -> ethanolamine + phosphate [Beassoni 2011, Domenech 2011]
Substrates and products in Pseudomonas aeruginosa: 4-nitrophenyl phosphate + H2O -> 4-nitrophenol + phosphate [Massimelli 2005, Beassoni 2011]; phospho-L-serine + H2O -> L-serine + phosphate [Massimelli 2005]; p-nitrophenyl phosphate + H2O -> 4-nitrophenol + phosphate [Beassoni 2006, Beassoni 2008]; phosphocholine + H2O -> choline + phosphate (D31, D33, D262, D267, S166 or K242 are important residues for catalysis) [Beassoni 2006]; O-phosphocholine + H2O -> choline + phosphate [Beassoni 2008]; p-nitrophenyl phosphate + H2O -> p-nitrophenol + phosphate [Beassoni 2010]; phosphorylcholine phosphatase catalyzes the hydrolysis of 4-nitrophenylphosphate [Domenech 2011, Otero 2011]; phosphocholine + H2O -> choline + phosphate (substrate docking assay and structure, the oxygen atom of the carboxyl group of D31 is involved in nucleophilic attack on the phosphorus atom of the substrate, the D33 residue is important for catalysis because it participates in the phosphorylation of D31, overview. D262 and D267 are the aspartyl residues involved in catalysis) [Domenech 2011]; phosphoethanolamine + H2O -> ethanolamine + phosphate (substrate docking assay and structure, the oxygen atom of the carboxyl group of D31 is involved in nucleophilic attack on the phosphorus atom of the substrate, the D33 residue is important for catalysis because it participates in the phosphorylation of D31, overview. D262 and D267 are the aspartyl residues involved in catalysis) [Domenech 2011]
Metals and ions in Pseudomonas aeruginosa: Mg2+ [Massimelli 2005, Beassoni 2006, Beassoni 2010]; Cu2+ (activator, the wild type recombinant phosphorylcholine phosphatase has higher affinity for Zn2+ and Cu2+ than for Mg2+, Cu2+ is able to diminish almost 3times the affinity of the enzyme for p-nitrophenyl with respect to the addition of Zn2+ or Mg2+) [Beassoni 2008]; Mg2+ (activator, the wild type recombinant phosphorylcholine phosphatase has higher affinity for Zn2+ and Cu2+ than for Mg2+) [Beassoni 2008]; Zn2+ (activator, the wild type recombinant phosphorylcholine phosphatase has higher affinity for Zn2+ and Cu2+ than for Mg2+) [Beassoni 2008]; Mg2+ (dependent on) [Beassoni 2011]; Cu2+ (activates, Zn2+ and Cu2+ are better activators than Mg2+ at pH 5.0) [Domenech 2011]; Mg2+ (activates, Zn2+ and Cu2+ are better activators than Mg2+ at pH 5.0) [Domenech 2011]; Zn2+ (activates, Zn2+ and Cu2+ are better activators than Mg2+ at pH 5.0. Zn2+ induces a pH-dependent a conformational change in the active center, at pH 5.0, that is communicated to the inhibitory site, producing a compact or closed structure. However, at pH 7.4, this effect is not observed because to the hydrolysis of the [Zn2+L-12 L02(H2O)2] complex, which causes a change from octahedral to tetrahedral in the metal coordination geometry) [Domenech 2011]; Cu2+ (activates) [Otero 2011]; Mg2+ (Mg2+ is an equal activator for the enzyme at pH 5.0 and at pH 7.4. Mg2+ produces a relaxed or open conformation) [Otero 2011]; Zn2+ has 1000fold stronger affinity for PchP compared to Mg2+ [Otero 2011]; Zn2+ (Zn2+ is an activator at pH 5.0 but an reversible inhibitor at pH 7.4. Activation or inhibition of PchP by Zn2+ is caused by the transition from octahedral to tetrahedral geometry in the coordination sphere of the metal ion) [Otero 2011]
Activators (+) in Pseudomonas aeruginosa: the enzyme is induced by growth on choline, betaine, dimethylglycine, or carnitine, choline and betaine are inhibitory at high concentrations [Massimelli 2005]; signal peptide alters the low-affinity site of recombinant PChP expressed in Escherichia coli [Beassoni 2006]
Inhibitors (-) in Pseudomonas aeruginosa: betaine (32% inhibition of wild-type enzyme in vivo at 5 mM, at lower concentrations betaine induces the enzyme expression in vivo) [Massimelli 2005]; choline (12% inhibition of wild-type enzyme in vivo at 5 mM, at lower concentrations choline induces the enzyme expression in vivo) [Massimelli 2005]; no inhibition by high concentrations of phosphorylcholine [Massimelli 2005]; phosphocholine (substrate inhibition at high concentration) [Beassoni 2011, Otero 2011]; Acetylcholine [Domenech 2011]; betaine [Domenech 2011]; choline [Domenech 2011, Otero 2011]; the enzyme contains two sites for alkylammonium compounds, one of which is located in the catalytic site near the metal ion-phosphoester pocket, while the other one is located in an inhibitory site responsible for the binding of the alkylammonium moiety. Both sites are close to each other and interact through the residues 42E, 43E and 82YYY84 [Domenech 2011]; phosphorylcholine [Domenech 2011]; Chlorocholine [Otero 2011]; decamethonium [Otero 2011]; hexamethonium [Otero 2011]; inhibition mechanism of alkylammonium compounds, enzyme PchP contains two sites for alkylammonium compounds: one in the catalytic site near the metal ion-phosphoester pocket, and the other in an inhibitory site responsible for the binding of the alkylammonium moiety [Otero 2011]; Tetramethylammonium chloride [Otero 2011]; trimethylamine [Otero 2011]; Zn2+ (Zn2+ is an activator at pH 5.0 but an reversible inhibitor at pH 7.4. Activation or inhibition of PchP by Zn2+ is caused by the transition from octahedral to tetrahedral geometry in the coordination sphere of the metal ion) [Otero 2011]
Ki in Pseudomonas aeruginosa: inhibition kinetics for alkylammonium compounds trimethylamine, tetramethylammonium chloride, choline, chlorocholine, hexamethonium, and decamethonium, in presence of Zn2+ or Mg2+, overview [Otero 2011]
KM in Pseudomonas aeruginosa: 0.03 mM for phosphocholine (at pH 5 and pH 7.4, without signal peptide) [Beassoni 2006]; 0.03 mM for phosphocholine (mutant T35S) [Beassoni 2006]; 0.05 mM for phosphocholine (at pH 5 and pH 7.4, with signal peptide) [Beassoni 2006]; 0.5 mM for phosphocholine (at pH 5 and pH 7.4, without signal peptide) [Beassoni 2006]; 0.5 mM for phosphocholine (mutant T35S) [Beassoni 2006]; 2 mM for p-nitrophenyl phosphate (at pH 5, with and without signal peptide) [Beassoni 2006]; 2.1 mM for p-nitrophenyl phosphate (mutant T35S) [Beassoni 2006]; 3.5 mM for phosphocholine (at pH 7.4, with signal peptide) [Beassoni 2006]; 3.6 mM for phosphocholine (at pH 5, with signal peptide) [Beassoni 2006]; 1.4 mM for p-nitrophenyl phosphate (recombinant mutant enzyme D262E, at pH 5.0 and 37°C, in the presence of 0.5 mM Zn2+) [Beassoni 2008]; 2.5 mM for p-nitrophenyl phosphate (recombinant mutant enzyme S166T, at pH 5.0 and 37°C, in the presence of 2 mM Mg2+) [Beassoni 2008]; 2.6 mM for p-nitrophenyl phosphate (recombinant mutant enzyme T35S, at pH 5.0 and 37°C, in the presence of 0.5 mM Zn2+) [Beassoni 2008]; 3.2 mM for p-nitrophenyl phosphate (recombinant wild type enzyme, at pH 5.0 and 37°C, in the presence of 2 mM Mg2+) [Beassoni 2008]; 3.5 mM for p-nitrophenyl phosphate (recombinant wild type enzyme, at pH 5.0 and 37°C, in the presence of 0.5 mM Zn2+) [Beassoni 2008]; 4.3 mM for p-nitrophenyl phosphate (recombinant mutant enzyme T35S, at pH 5.0 and 37°C, in the presence of 2 mM Mg2+) [Beassoni 2008]; 5.1 mM for p-nitrophenyl phosphate (recombinant mutant enzyme D267E, at pH 5.0 and 37°C, in the presence of 0.5 mM Zn2+) [Beassoni 2008]; 5.4 mM for p-nitrophenyl phosphate (recombinant mutant enzyme S166T, at pH 5.0 and 37°C, in the presence of 0.5 mM Zn2+) [Beassoni 2008]; 7.6 mM for p-nitrophenyl phosphate (recombinant mutant enzyme D262E, at pH 5.0 and 37°C, in the presence of 2 mM Mg2+) [Beassoni 2008]; 11.5 mM for p-nitrophenyl phosphate (recombinant mutant enzyme D267E, at pH 5.0 and 37°C, in the presence of 2 mM Mg2+) [Beassoni 2008]; 12.2 mM for p-nitrophenyl phosphate (recombinant wild type enzyme, at pH 5.0 and 37°C, in the presence of 0.3 mM Cu2+) [Beassoni 2008]; 13.1 mM for p-nitrophenyl phosphate (recombinant mutant enzyme T35S, at pH 5.0 and 37°C, in the presence of 0.3 mM Cu2+) [Beassoni 2008]; 18.7 mM for p-nitrophenyl phosphate (recombinant mutant enzyme S166T, at pH 5.0 and 37°C, in the presence of 0.3 mM Cu2+) [Beassoni 2008]; 22.2 mM for p-nitrophenyl phosphate (recombinant mutant enzyme D262E, at pH 5.0 and 37°C, in the presence of 0.3 mM Cu2+) [Beassoni 2008]
KM in Pseudomonas aeruginosa: 2.9 mM for p-nitrophenyl phosphate [Beassoni 2010]; 0.51 mM for 4-nitrophenyl phosphate (pH 5.0, 37°C, recombinant mutant Y82A/Y83A/Y84A) [Beassoni 2011]; 0.56 mM for 4-nitrophenyl phosphate (pH 5.0, 37°C, recombinant mutant E43A) [Beassoni 2011]; 1.5-2 mM for 4-nitrophenyl phosphate (pH 5.0, 37°C, recombinant wild-type enzyme) [Beassoni 2011]; 1.9 mM for 4-nitrophenyl phosphate (pH 5.0, 37°C, recombinant mutant E42A) [Beassoni 2011]
kcat in Pseudomonas aeruginosa: 0.2 s-1 for p-nitrophenyl phosphate (recombinant mutant enzyme D267E, at pH 5.0 and 37°C, in the presence of 2 mM Mg2+) [Beassoni 2008]; 0.7 s-1 for p-nitrophenyl phosphate (recombinant mutant enzyme D267E, at pH 5.0 and 37°C, in the presence of 0.5 mM Zn2+) [Beassoni 2008]; 1100 s-1 for p-nitrophenyl phosphate (recombinant mutant enzyme D262E, at pH 5.0 and 37°C, in the presence of 2 mM Mg2+) [Beassoni 2008]; 1400 s-1 for p-nitrophenyl phosphate (recombinant mutant enzyme D262E, at pH 5.0 and 37°C, in the presence of 0.5 mM Zn2+) [Beassoni 2008]; 19000 s-1 for p-nitrophenyl phosphate (recombinant mutant enzyme D262E, at pH 5.0 and 37°C, in the presence of 0.3 mM Cu2+) [Beassoni 2008]; 21000 s-1 for p-nitrophenyl phosphate (recombinant mutant enzyme S166T, at pH 5.0 and 37°C, in the presence of 2 mM Mg2+) [Beassoni 2008]; 22000 s-1 for p-nitrophenyl phosphate (recombinant mutant enzyme S166T, at pH 5.0 and 37°C, in the presence of 0.3 mM Cu2+) [Beassoni 2008]; 29000 s-1 for p-nitrophenyl phosphate (recombinant mutant enzyme S166T, at pH 5.0 and 37°C, in the presence of 0.5 mM Zn2+) [Beassoni 2008]; 120000 s-1 for p-nitrophenyl phosphate (recombinant mutant enzyme T35S, at pH 5.0 and 37°C, in the presence of 2 mM Mg2+) [Beassoni 2008]; 650000 s-1 for p-nitrophenyl phosphate (recombinant mutant enzyme T35S, at pH 5.0 and 37°C, in the presence of 0.5 mM Zn2+) [Beassoni 2008]; 1600000 s-1 for p-nitrophenyl phosphate (recombinant wild type enzyme, at pH 5.0 and 37°C, in the presence of 2 mM Mg2+) [Beassoni 2008]; 2500000 s-1 for p-nitrophenyl phosphate (recombinant mutant enzyme T35S, at pH 5.0 and 37°C, in the presence of 0.3 mM Cu2+) [Beassoni 2008]; 5500000 s-1 for p-nitrophenyl phosphate (recombinant wild type enzyme, at pH 5.0 and 37°C, in the presence of 0.5 mM Zn2+) [Beassoni 2008]; 7900000 s-1 for p-nitrophenyl phosphate (recombinant wild type enzyme, at pH 5.0 and 37°C, in the presence of 0.3 mM Cu2+) [Beassoni 2008]; 83 s-1 for p-nitrophenyl phosphate [Beassoni 2010]; 6.7 s-1 for 4-nitrophenyl phosphate (pH 5.0, 37°C, recombinant mutant Y82A/Y83A/Y84A) [Beassoni 2011]; 38.8 s-1 for 4-nitrophenyl phosphate (pH 5.0, 37°C, recombinant mutant E42A) [Beassoni 2011]; 79.6 s-1 for 4-nitrophenyl phosphate (pH 5.0, 37°C, recombinant mutant E43A) [Beassoni 2011]; 87.1 s-1 for 4-nitrophenyl phosphate (pH 5.0, 37°C, recombinant wild-type enzyme) [Beassoni 2011]
kcat/KM in Pseudomonas aeruginosa: 24 mM-1 s-1 for p-nitrophenyl phosphate (C94A mutant protein) [Beassoni 2010]; 29 mM-1 s-1 for p-nitrophenyl phosphate (wild-type protein) [Beassoni 2010]; 44 mM-1 s-1 for p-nitrophenyl phosphate (C87A mutant protein) [Beassoni 2010]; 13.3 mM-1 s-1 for 4-nitrophenyl phosphate (purified recombinant mutant Y82A/Y83A/Y84A, pH 5.0, 37°C) [Beassoni 2011]; 21.4 mM-1 s-1 for 4-nitrophenyl phosphate (purified recombinant mutant E42A, pH 5.0, 37°C) [Beassoni 2011]; 57.2 mM-1 s-1 for 4-nitrophenyl phosphate (purified recombinant wild-type enzyme, pH 5.0, 37°C) [Beassoni 2011]; 141 mM-1 s-1 for 4-nitrophenyl phosphate (purified recombinant mutant E43A, pH 5.0, 37°C) [Beassoni 2011]
Specific activity in Pseudomonas aeruginosa: 1.3 µmol/min/mg (mutant D262E, at pH 5, with p-nitrophenyl phosphate as substrate) [Beassoni 2006]; 1.5 µmol/min/mg (mutant D267E, at pH 5, with p-nitrophenyl phosphate as substrate) [Beassoni 2006]; 2.4 µmol/min/mg (mutant D267E, at pH 5, with phosphocholine as substrate) [Beassoni 2006]; 2.5 µmol/min/mg (mutant D267E, at pH 7.4, with phosphocholine as substrate) [Beassoni 2006]; 3 µmol/min/mg (mutant T35S, at pH 5, with phosphocholine as substrate) [Beassoni 2006]; 3.6 µmol/min/mg (mutant T35S, at pH 7.4, with phosphocholine as substrate) [Beassoni 2006]; 5.9 µmol/min/mg (mutant T35S, at pH 5, with p-nitrophenyl phosphate as substrate) [Beassoni 2006]; 6.5 µmol/min/mg (mutant D262E, at pH 5, with phosphocholine as substrate) [Beassoni 2006]; 7 µmol/min/mg (mutant S166T, at pH 5, with p-nitrophenyl phosphate as substrate) [Beassoni 2006]; 11.1 µmol/min/mg (mutant D262E, at pH 7.4, with phosphocholine as substrate) [Beassoni 2006]; 20.3 µmol/min/mg (mutant S166T, at pH 5, with phosphocholine as substrate) [Beassoni 2006]; 26.2 µmol/min/mg (mutant S166T, at pH 7.4, with phosphocholine as substrate) [Beassoni 2006]; 38.8 µmol/min/mg (mutant G261A, at pH 5, with phosphocholine as substrate) [Beassoni 2006]; 56.9 µmol/min/mg (mutant K242R, at pH 5, with phosphocholine as substrate) [Beassoni 2006]; 63.4 µmol/min/mg (mutant G261A, at pH 5, with p-nitrophenyl phosphate as substrate) [Beassoni 2006]; 64 µmol/min/mg (mutant D265E, at pH 5, with p-nitrophenyl phosphate as substrate) [Beassoni 2006]; 64.8 µmol/min/mg (mutant G261A, at pH 7.4, with phosphocholine as substrate) [Beassoni 2006]; 70 µmol/min/mg (mutant D265E, at pH 7.4, with phosphocholine as substrate) [Beassoni 2006]; 71 µmol/min/mg (mutant D265E, at pH 5, with phosphocholine as substrate) [Beassoni 2006]; 74.5 µmol/min/mg (wild-type with motif 31DMDNT35, at pH 5, with p-nitrophenyl phosphate as substrate) [Beassoni 2006]; 74.6 µmol/min/mg (mutant K242R, at pH 7.4, with phosphocholine as substrate) [Beassoni 2006]; 86.9 µmol/min/mg (wild-type with motif 31DMDNT35, at pH 7.4, with phosphocholine as substrate) [Beassoni 2006]; 88.4 µmol/min/mg (wild-type with motif 31DMDNT35, at pH 5, with phosphocholine as substrate) [Beassoni 2006]; 100 µmol/min/mg (wild-type with motif 166S, motif 242K or motif 161GDTPDSD267, at pH 5, with p-nitrophenyl phosphate as substrate and at pH 5 and pH 7.4 with phosphocholine as substrate) [Beassoni 2006]; 106.7 µmol/min/mg (mutant K242R, at pH 5, with p-nitrophenyl phosphate as substrate) [Beassoni 2006]
Specific activity in Pseudomonas aeruginosa: 75 µmol/min/mg (wild type enzyme, at pH 5.0 and 37°C, in the presence of 2 mM Mg2+) [Beassoni 2008]; 114 µmol/min/mg (wild type enzyme, at pH 5.0 and 37°C, in the presence of 0.3 mM Cu2+) [Beassoni 2008]; 142 µmol/min/mg (wild type enzyme, at pH 5.0 and 37°C, in the presence of 0.5 mM Zn2+) [Beassoni 2008]; 10.1 µmol/min/mg (purified recombinant mutant Y82A/Y83A/Y84A, pH 5.0, 37°C, substrate 4-nitrophenyl phosphate) [Beassoni 2011]; 59 µmol/min/mg (purified recombinant mutant E42A, pH 5.0, 37°C, substrate 4-nitrophenyl phosphate) [Beassoni 2011]; 121 µmol/min/mg (purified recombinant mutant E43A, pH 5.0, 37°C, substrate 4-nitrophenyl phosphate) [Beassoni 2011]; 132.7 µmol/min/mg (purified recombinant wild-type enzyme, pH 5.0, 37°C, substrate 4-nitrophenyl phosphate) [Beassoni 2011]
Function in Pseudomonas aeruginosa: combination of molecular modeling, directed mutagenesis and enzyme kinetics to study the mode of interaction of PchP phosphatase with the choline moiety of the substrate [Beassoni 2011]; metabolism (the regulation of choline metabolism and consequently PchP synthesis may reflect an adaptive response of Pseudomonas aeruginosa to environmental conditions. Regulation of pchP gene expression, overview) [Domenech 2011]; catalytic mechanism of phosphocholine with Pcho as the substrate, Mg2+ or Zn2+ as activators, and alkylammonium compounds as inhibitors, overview. Zn2+ induces a conformational change in the active center that is communicated to the inhibitory site, producing a compact or closed structure. In contrast, Mg2+ produces a relaxed or open conformation [Otero 2011]
Expression in Pseudomonas aeruginosa: the regulation of pchP gene expression is under the control of GbdR and NtrC [Domenech 2011]; up-regulated (dimethylglycine is likely the metabolite directly involved in the induction of PchP. Induction of pchP transcription by glycine betaine, a product of choline oxidation, via betaine aldehyde, mediated by GbdR, an AraC family transcription factor) [Domenech 2011]
Localisation in Pseudomonas aeruginosa: periplasm [Massimelli 2005, Beassoni 2008]
Source tissue in Pseudomonas aeruginosa: growth on choline, betaine, dimethylglycine, or carnitine [Domenech 2011]
Post-translational modification in Pseudomonas aeruginosa: phosphoprotein (D31 is phosphorylated during phosphoester hydrolysis) [Domenech 2011]
Variants in Pseudomonas aeruginosa: Tn5-751 transposon mutagenesis is used to construct an enzyme-deficient, inactive mutant JUF8-00 of Pseudomonas aeruginosa, the mutant can be complemented by expression of the wild-type enzyme [Massimelli 2005]; D262E (low PChP activity) [Beassoni 2006]; D265E (enzyme activity reduced to 30-35% of wild-type activity) [Beassoni 2006]; D267E (low PChP activity) [Beassoni 2006]; D31E (protein expression, but no enzyme activity) [Beassoni 2006]; D33E (protein expression, but no enzyme activity) [Beassoni 2006]; G261A (reduced activity as compared to wild-type) [Beassoni 2006]; K242Q (is inactive) [Beassoni 2006]; K242R (functional enzyme) [Beassoni 2006]; S166T (reduced PChP activity) [Beassoni 2006]; T35S (protein expression, low PChP activity) [Beassoni 2006]; D262E (mutant shows activity less than 2% with respect to native recombinant enzyme) [Beassoni 2008]; D267E (mutant shows activity less than 2% with respect to native recombinant enzyme and is not activated by Cu2+) [Beassoni 2008]; S166T (mutant shows activity less than 2% with respect to native recombinant enzyme) [Beassoni 2008]; T35S (mutant shows activity less than 2% with respect to native recombinant enzyme) [Beassoni 2008]; C87A (involved in a non-essential intramolecular disulfide bond) [Beassoni 2010]; C94A (involved in a non-essential intramolecular disulfide bond) [Beassoni 2010]; E42A (site-directed mutagenesis) [Beassoni 2011]; E43A (site-directed mutagenesis) [Beassoni 2011]; Y82A/Y83A/Y84A (site-directed mutagenesis) [Beassoni 2011]; site-directed mutagenesis of the aspartyl, D31, D33, and threonyl, T35, residues of motif I, of the seryl, S166, residue of motif II, and of the lysyl, K242, glycyl, G261, and aspartyl residues, D262, D265, and D267, of motif III [Domenech 2011]
Subunits in Pseudomonas aeruginosa: homodimer (2 * 37089, MS, multiangle light scattering) [Beassoni 2010]; the enzyme contains three HAD motifs, sequence comparisons, overview [Beassoni 2011]; the active enzyme is a dimer, enzyme structure molecular modeling and molecular dynamics, with substrate and inhibitor binding sites, overview [Domenech 2011]
Molecular weight in Pseudomonas aeruginosa: 37089 Da (2 * 37089, MS, multiangle light scattering) [Beassoni 2010]; 74600 Da (multiangle light scattering) [Beassoni 2010]
pH optimum in Pseudomonas aeruginosa: 5 (assay at, substrates phospho-L-serine and 4-nitrophenyl phosphate) [Massimelli 2005]; 7.4 (assay at, substrates O-phosphocholine and phospho-L-serine) [Massimelli 2005]; 5.2 (maximum of kcat-value and minimum for KM-value) [Beassoni 2010]; 5 (assay at) [Beassoni 2011]; 5-6 [Domenech 2011]
pH range in Pseudomonas aeruginosa: 5-8 (optimal range, substrate phosphocholine) [Domenech 2011]
Temperature optimum in Pseudomonas aeruginosa: 37 °C (assay at) [Beassoni 2011, Otero 2011]
Thermal stability in Pseudomonas aeruginosa: apparent Tm value: 65.8°C (5 mM Mg2+) [Beassoni 2010]
Storage in Pseudomonas aeruginosa: -10°C, 10 mM Tris-HCl, pH 8, 30% glycerol [Beassoni 2006]; -20°C, 10 mM Tris-HCl, pH 8, containing 30% glycerol, more than 1 year, no loss of activity [Beassoni 2008]
Crystal structure in Pseudomonas aeruginosa: hanging drop method [Beassoni 2010]
Cloning in Pseudomonas aeruginosa: gene PA5292, expression in Escherichia coli, expression in and complementation of a Pseudomonas aeruginosa mutant strain JUF8-00 [Massimelli 2005]; overexpression of the wild-type and mutant enzymes in Escherichia coli ER2566, transformed with pTY-pchP327, pTYpchP349, or the mutated expression plasmids [Beassoni 2006]; expressed in Escherichia coli ER2566 cells [Beassoni 2008]; expressed in Escherichia coli BL21(DE3) [Beassoni 2010]; expression of wild-type and mutant enzymes in Escherichia coli strain BL21 [Beassoni 2011]; gene pchP, phylogenetic tree, regulation of pchP gene expression is under the control of GbdR and NtrC. PchP expression in Escherichia coli as an N-terminal fusion to intein or a histidine tag [Domenech 2011]; gene pchP, expression of His-tagged enzyme in Escherichia coli strain BL21 [Otero 2011]
Purification in Pseudomonas aeruginosa: recombinant enzyme from Escherichia coli by chitin affinity chromatography [Massimelli 2005]; from solubilized inclusion bodies, ion-exchange chromatography (Q-Sepharose), dialysis, gel filtration [Beassoni 2010]; recombinant PchP from Escherichia coli, as an N-terminal fusion to intein or a histidine tag, in the folded state [Domenech 2011]
Renaturation in Pseudomonas aeruginosa: dialysis, buffer with 5 mM Mg2+ [Beassoni 2010]
Names used in Pseudomonas aeruginosa: PChP [Massimelli 2005, Beassoni 2006, Beassoni 2008, Beassoni 2011, Domenech 2011, Otero 2011]; phosphorylcholine phosphatase [Massimelli 2005, Beassoni 2006, Beassoni 2008, Beassoni 2010, Beassoni 2011, Domenech 2011, Otero 2011]; the enzyme belongs to the haloacid dehalogenase superfamily [Beassoni 2011, Otero 2011]; phosphoethanolamine/phosphocholine phosphatase [Beassoni 2011]

Protein in Homo sapiens: studied in [Roberts 2004, Houston 2004, Roberts 2007, Roberts 2008, Bravo 2014]; PHOSPHO1 (Q8TCT1) [Stewart 2003]; PHOSPHO1 (Q8TCT1) (PHOSPHO1) [Roberts 2005]
Reaction and mechanism in Homo sapiens: O-phosphoethanolamine + H2O = ethanolamine + phosphate (requires active site Mg2+ but also works, to a lesser extend, with Co2+ and Mn2+, the enzyme is highly specific for phosphoethanolamine and phosphocholine) [Roberts 2004]; phosphocholine + H2O = choline + phosphate (requires active site Mg2+ but also works, to a lesser extend, with Co2+ and Mn2+, the enzyme is highly specific for phosphoethanolamine and phosphocholine) [Roberts 2004]; O-phosphoethanolamine + H2O = ethanolamine + phosphate (residues D32 and D203 of catalytic motifs are essential for catalytic activity, residues D43 and D123 are important for substrate binding and specificity) [Roberts 2005]
Natural substrates and products in Homo sapiens: O-phosphoethanolamine + H2O -> ethanolamine + phosphate (likely a natural substrate, phosphoethanolamine metabolism, PHOSPHO1 is upregulated in mineralizing cells, enzyme is implicated in the generation of phosphate for matrix mineralization) [Roberts 2004]; phosphocholine + H2O -> choline + phosphate (likely a natural substrate, phosphocholine metabolism, PHOSPHO1 is upregulated in mineralizing cells, enzyme is implicated in the generation of phosphate for matrix mineralization) [Roberts 2004]; PHOSPHO1 may be involved in the mineralization process [Houston 2004]; PHOSPHO1 expression is upregulated in mineralizing cells and is implicated in the generation of inorganic phosphate for matrix mineralization [Stewart 2003]; O-phosphocholine + H2O -> choline + phosphate [Roberts 2005]; O-phosphoethanolamine + H2O -> ethanolamine + phosphate [Roberts 2005]
Substrates and products in Homo sapiens: beta-glycerol phosphate + H2O -> glycerol + phosphate (poor substrate) [Roberts 2004]; D-ribose 5-phosphate + H2O -> D-ribose + phosphate (poor substrate) [Roberts 2004]; not: diphosphate, phospho-L-serine, glycone phosphate, fructose 6-phosphate, phospho-L-tyrosine, ATP [Roberts 2004]; O-phosphoethanolamine + H2O -> ethanolamine + phosphate (PHOSPHO1 exhibits high specific activities toward phosphoethanolamine and phosphocholine, phosphoethanolamine is hydrolyzed 1.5times faster than phosphocholine) [Roberts 2004]; p-nitrophenyl phosphate + H2O -> 4-nitrophenol + phosphate (poor substrate) [Roberts 2004]; phosphocholine + H2O -> choline + phosphate (PHOSPHO1 exhibits high specific activities toward phosphoethanolamine and phosphocholine, phosphocholine is hydrolyzed 1.5times slower than phosphoethanolamine) [Roberts 2004]; pyridoxal 5'-phosphate + H2O -> pyridoxal + phosphate (poor substrate) [Roberts 2004]; three-dimensional model of PHOSPHO1, Asp-43 and Asp-123 may contribute to substrate specificity [Stewart 2003]; high substrate specificity of PHOSPHO1, residual activity with beta-glycerol phosphate, 4-nitrophenyl phosphate, and ribose 5-phosphate, no activity with phospho-L-serine, diphosphate, fructose 6-phosphate, phospho-L-tyrosine, and ATP, overview [Roberts 2005]; O-phosphoethanolamine + H2O -> ethanolamine + phosphate [Roberts 2007]; p-nitrophenyl phosphate + H2O -> p-nitrophenol + phosphate [Roberts 2007]
Metals and ions in Homo sapiens: Co2+ (stimulates to a lesser extend than Mg2+, higher activity with phosphocholine than with phosphoethanolamine in the presence of Co2+ and Mn2+ most probably due to an allosteric effect caused by a difference in the metal-binding properties of each enzyme-substrate complex) [Roberts 2004]; Mg2+ (high specific Mg2+-dependence, optimum concentration: 2 mM MgCl2) [Roberts 2004]; Mn2+ (stimulates to a lesser extend than Mg2+, higher activity with phosphocholine than with phosphoethanolamine in the presence of Co2+ and Mn2+ most probably due to an allosteric effect caused by a difference in the metal-binding properties of each enzyme-substrate complex) [Roberts 2004]; not activated by Ca2+ or Zn2+ [Roberts 2004]; Ni2+ (stimulates to a lesser extend than Mg2+) [Roberts 2004]; Mg2+ (Mg2+-dependent, binding site of the catalytic Mg2+) [Stewart 2003]; Mg2+ [Roberts 2005, Roberts 2007]
Inhibitors (-) in Homo sapiens: 2-phenyl-1,2-benzoisoselenazol-3(2H)-one (noncompetitive inhibitor) [Roberts 2007]; ebselen [Roberts 2007]; lansoprazole (noncompetitive inhibitor, reduces activity by 28%) [Roberts 2007]; SCH202676 (noncompetitive inhibitor, reduces activity by 16%) [Roberts 2007]; 2-(([3-(3-oxo-1,2-benzothiazol-2(3H)-yl)phenyl]sulfonyl)amino)benzoic acid [Bravo 2014]; 2-(2,3-dimethylphenyl)-6-fluoro-1,2-benzothiazol-3(2H)-one [Bravo 2014]; 2-(2,5-dimethylphenyl)-1,2-benzothiazol-3(2H)-one [Bravo 2014]; 2-(2,5-dimethylphenyl)-6-fluoro-1,2-benzothiazol-3(2H)-one [Bravo 2014]; 2-(3-chloro-4-fluorophenyl)-1,2-benzothiazol-3(2H)-one [Bravo 2014]; 2-(3-chlorophenyl)-1,2-benzothiazol-3(2H)-one [Bravo 2014]; 2-(3-methylphenyl)-1,2-benzothiazol-3(2H)-one [Bravo 2014]; 2-(4-fluorophenyl)-1,2-benzothiazol-3(2H)-one [Bravo 2014]; 2-(4-methylphenyl)-1,2-benzothiazol-3(2H)-one [Bravo 2014]; 2-phenyl-1,2-benzothiazol-3(2H)-one [Bravo 2014]; 2-[2-(morpholin-4-yl)-5-(morpholin-4-ylsulfonyl)phenyl]-1,2-benzothiazol-3(2H)-one [Bravo 2014]; 2-[4-(dimethylamino)phenyl]-1,2-benzothiazol-3(2H)-one [Bravo 2014]; 2-[4-chloro-3-(morpholin-4-ylsulfonyl)phenyl]-1,2-benzothiazol-3(2H)-one [Bravo 2014]; 2-[4-methyl-3-(morpholin-4-ylsulfonyl)phenyl]-1,2-benzothiazol-3(2H)-one [Bravo 2014]; 2-[5-(morpholin-4-ylsulfonyl)-2-(pyrrolidin-1-yl)phenyl]-1,2-benzothiazol-3(2H)-one [Bravo 2014]; 3-(3-oxo-1,2-benzothiazol-2(3H)-yl)benzoic acid [Bravo 2014]; 5-fluoro-2-phenyl-1,2-benzothiazol-3(2H)-one [Bravo 2014]; 6-fluoro-2-(4-fluorophenyl)-1,2-benzothiazol-3(2H)-one [Bravo 2014]; 6-fluoro-2-(4-methoxyphenyl)-1,2-benzothiazol-3(2H)-one [Bravo 2014]; 6-fluoro-2-phenyl-1,2-benzothiazol-3(2H)-one [Bravo 2014]; ethyl 4-(3-oxo-1,2-benzothiazol-2(3H)-yl)benzoate [Bravo 2014]; methyl 3-(3-oxo-1,2-benzothiazol-2(3H)-yl)benzoate [Bravo 2014]; N,N-diethyl-3-(3-oxo-1,2-benzothiazol-2(3H)-yl)benzenesulfonamide [Bravo 2014]; N,N-dimethyl-3-(3-oxo-1,2-benzothiazol-2(3H)-yl)benzamide [Bravo 2014]; N,N-dimethyl-3-(3-oxo-1,2-benzothiazol-2(3H)-yl)benzenesulfonamide [Bravo 2014]; N-benzyl-3-(3-oxo-1,2-benzothiazol-2(3H)-yl)benzamide [Bravo 2014]
Ki in Homo sapiens: 0.00108 mM for SCH202676 [Roberts 2007]; 0.031 mM for ebselen [Roberts 2007]; 0.07128 mM for lansoprazole [Roberts 2007]
IC50 in Homo sapiens: 0.00197 mM for SCH202676 [Roberts 2007]; 0.00281 mM for ebselen [Roberts 2007]; 0.00471 mM for lansoprazole [Roberts 2007]; 0.00014 mM for N,N-dimethyl-3-(3-oxo-1,2-benzothiazol-2(3H)-yl)benzamide (pH and temperature not specified in the publication) [Bravo 2014]; 0.0005 mM for N,N-dimethyl-3-(3-oxo-1,2-benzothiazol-2(3H)-yl)benzenesulfonamide (pH and temperature not specified in the publication) [Bravo 2014]; 0.00056 mM for N,N-diethyl-3-(3-oxo-1,2-benzothiazol-2(3H)-yl)benzenesulfonamide (pH and temperature not specified in the publication) [Bravo 2014]; 0.00074 mM for 6-fluoro-2-phenyl-1,2-benzothiazol-3(2H)-one (pH and temperature not specified in the publication) [Bravo 2014]; 0.00081 mM for 2-(([3-(3-oxo-1,2-benzothiazol-2(3H)-yl)phenyl]sulfonyl)amino)benzoic acid (pH and temperature not specified in the publication) [Bravo 2014]; 0.00082 mM for methyl 3-(3-oxo-1,2-benzothiazol-2(3H)-yl)benzoate (pH and temperature not specified in the publication) [Bravo 2014]; 0.00094 mM for 2-phenyl-1,2-benzothiazol-3(2H)-one (pH and temperature not specified in the publication) [Bravo 2014]; 0.00094 mM for 5-fluoro-2-phenyl-1,2-benzothiazol-3(2H)-one (pH and temperature not specified in the publication) [Bravo 2014]; 0.0011 mM for 3-(3-oxo-1,2-benzothiazol-2(3H)-yl)benzoic acid (pH and temperature not specified in the publication) [Bravo 2014]; 0.0011 mM for 2-[4-chloro-3-(morpholin-4-ylsulfonyl)phenyl]-1,2-benzothiazol-3(2H)-one (pH and temperature not specified in the publication) [Bravo 2014]; 0.0012 mM for 2-[2-(morpholin-4-yl)-5-(morpholin-4-ylsulfonyl)phenyl]-1,2-benzothiazol-3(2H)-one (pH and temperature not specified in the publication) [Bravo 2014]; 0.0012 mM for ethyl 4-(3-oxo-1,2-benzothiazol-2(3H)-yl)benzoate (pH and temperature not specified in the publication) [Bravo 2014]; 0.0013 mM for 2-(4-methylphenyl)-1,2-benzothiazol-3(2H)-one (pH and temperature not specified in the publication) [Bravo 2014]; 0.0018 mM for 2-(3-chloro-4-fluorophenyl)-1,2-benzothiazol-3(2H)-one (pH and temperature not specified in the publication) [Bravo 2014]; 0.0018 mM for 2-[4-methyl-3-(morpholin-4-ylsulfonyl)phenyl]-1,2-benzothiazol-3(2H)-one (pH and temperature not specified in the publication) [Bravo 2014]; 0.0023 mM for N-benzyl-3-(3-oxo-1,2-benzothiazol-2(3H)-yl)benzamide (pH and temperature not specified in the publication) [Bravo 2014]; 0.0027 mM for 2-(3-methylphenyl)-1,2-benzothiazol-3(2H)-one (pH and temperature not specified in the publication) [Bravo 2014]
IC50 in Homo sapiens: 0.003 mM for 2-(2,5-dimethylphenyl)-6-fluoro-1,2-benzothiazol-3(2H)-one (pH and temperature not specified in the publication) [Bravo 2014]; 0.004 mM for 2-(2,5-dimethylphenyl)-1,2-benzothiazol-3(2H)-one (pH and temperature not specified in the publication) [Bravo 2014]; 0.0047 mM for 2-(2,3-dimethylphenyl)-6-fluoro-1,2-benzothiazol-3(2H)-one (pH and temperature not specified in the publication) [Bravo 2014]; 0.0049 mM for 2-(4-fluorophenyl)-1,2-benzothiazol-3(2H)-one (pH and temperature not specified in the publication) [Bravo 2014]; 0.0052 mM for 2-(3-chlorophenyl)-1,2-benzothiazol-3(2H)-one (pH and temperature not specified in the publication) [Bravo 2014]; 0.0067 mM for 6-fluoro-2-(4-methoxyphenyl)-1,2-benzothiazol-3(2H)-one (pH and temperature not specified in the publication) [Bravo 2014]; 0.0075 mM for 2-[5-(morpholin-4-ylsulfonyl)-2-(pyrrolidin-1-yl)phenyl]-1,2-benzothiazol-3(2H)-one (pH and temperature not specified in the publication) [Bravo 2014]; 0.01 mM for 6-fluoro-2-(4-fluorophenyl)-1,2-benzothiazol-3(2H)-one (pH and temperature not specified in the publication) [Bravo 2014]; 0.011 mM for 2-[4-(dimethylamino)phenyl]-1,2-benzothiazol-3(2H)-one (pH and temperature not specified in the publication) [Bravo 2014]
KM in Homo sapiens: 0.003 mM for O-Phosphoethanolamine (pH 6.7, 37°C, 2 mM Mg2+) [Roberts 2004]; 0.0114 mM for phosphocholine (pH 6.7, 37°C, 2 mM Mg2+) [Roberts 2004]
kcat in Homo sapiens: 1.98 s-1 for phosphocholine (pH 6.7, 37°C, 2 mM Mg2+) [Roberts 2004]; 2.27 s-1 for O-Phosphoethanolamine (pH 6.7, 37°C, 2 mM Mg2+) [Roberts 2004]

References:
[Roberts 2004] Roberts, S.J.; Stewart, A.J.; Sadler, P.J.; Farquharson, C. Human PHOSPHO1 exhibits high specific phosphoethanolamine and phosphocholine phosphatase activities (2004), Biochem. J., 382, 59-65.
[Houston 2004] Houston, B.; Stewart, A.J.; Farquharson, C. PHOSPHO1-a novel phosphatase specifically expressed at sites of mineralisation in bone and cartilage (2004), Bone, 34, 629-637.
[Stewart 2003] Stewart, A.J.; Schmid, R.; Blindauer, C.A.; Paisey, S.J.; Farquharson, C. Comparative modelling of human PHOSPHO1 reveals a new group of phosphatases within the haloacid dehalogenase superfamily (2003), Protein Eng., 16, 889-895.
[Roberts 2005] Roberts, S.J.; Stewart, A.J.; Schmid, R.; Blindauer, C.A.; Bond, S.R.; Sadler, P.J.; Farquharson, C. Probing the substrate specificities of human PHOSPHO1 and PHOSPHO2 (2005), Biochim. Biophys. Acta, 1752, 73-82.
[Massimelli 2005] Massimelli, M.J.; Beassoni, P.R.; Forrellad, M.A.; Barra, J.L.; Garrido, M.N.; Domenech, C.E.; Lisa, A.T. Identification, cloning, and expression of Pseudomonas aeruginosa phosphorylcholine phosphatase gene (2005), Curr. Microbiol., 50, 251-256.
[Beassoni 2006] Beassoni, P.R.; Otero, L.H.; Massimelli, M.J.; Lisa, A.T.; Domenech, C.E. Critical active-site residues identified by site-directed mutagenesis in Pseudomonas aeruginosa phosphorylcholine phosphatase, a new member of the haloacid dehalogenases hydrolase superfamily (2006), Curr. Microbiol., 53, 534-539.
[Roberts 2007] Roberts, S.; Narisawa, S.; Harmey, D.; Millan, J.L.; Farquharson, C. Functional involvement of PHOSPHO1 in matrix vesicle-mediated skeletal mineralization (2007), J. Bone Miner. Res., 22, 617-627.
[Beassoni 2008] Beassoni, P.R.; Otero, L.H.; Lisa, A.T.; Domenech, C.E. Using a molecular model and kinetic experiments in the presence of divalent cations to study the active site and catalysis of Pseudomonas aeruginosa phosphorylcholine phosphatase (2008), Biochim. Biophys. Acta, 1784, 2038-2044.
[Roberts 2008] Roberts, S.J.; Owen, H.C.; Farquharson, C. Identification of a novel splice variant of the haloacid dehalogenase: PHOSPHO1 (2008), Biochem. Biophys. Res. Commun., 371, 872-876.
[Beassoni 2010] Beassoni, P.R.; Berti, F.P.; Otero, L.H.; Risso, V.A.; Ferreyra, R.G.; Lisa, A.T.; Domenech, C.E.; Ermacora, M.R. Preparation and biophysical characterization of recombinant Pseudomonas aeruginosa phosphorylcholine phosphatase (2010), Protein Expr. Purif., 71, 153-159.
[Beassoni 2011] Beassoni, P.R.; Otero, L.H.; Boetsch, C.; Domenech, C.E.; Gonzalez-Nilo, F.D.; Lisa, A.T. Site-directed mutations and kinetic studies show key residues involved in alkylammonium interactions and reveal two sites for phosphorylcholine in Pseudomonas aeruginosa phosphorylcholine phosphatase (2011), Biochim. Biophys. Acta, 1814, 858-863.
[Domenech 2011] Domenech, C.E.; Otero, L.H.; Beassoni, P.R.; Lisa, A.T. Phosphorylcholine phosphatase: A peculiar enzyme of Pseudomonas aeruginosa (2011), Enzyme Res., 2011, 561841.
[Otero 2011] Otero, L.H.; Beassoni, P.R.; Boetsch, C.; Lisa, A.T.; Domenech, C.E. Different effects of Mg2+ and Zn2+ on the two sites for alkylammonium compounds in Pseudomonas aeruginosa phosphorylcholine phosphatase (2011), Enzyme Res., 2011, 918283.
[Bravo 2014] Bravo, Y.; Teriete, P.; Dhanya, R.P.; Dahl, R.; Lee, P.S.; Kiffer-Moreira, T.; Ganji, S.R.; Sergienko, E.; Smith, L.H.; Farquharson, C.; Millan, J.L.; Cosford, N.D. Design, synthesis and evaluation of benzoisothiazolones as selective inhibitors of PHOSPHO1 (2014), Bioorg. Med. Chem. Lett., 24, 4308-4311.